2-methylcitrate synthase
EC 2.3.3.5
Class: Transferases > Acyltransferases > Acyl groups converted into alkyl groups on transfer
Systematic name: propanoyl-CoA:oxaloacetate C-propanoyltransferase (thioester-hydrolysing, 1-carboxyethyl-forming)
Also called: 2-methylcitrate oxaloacetate-lyase; MCS; methylcitrate synthase; methylcitrate synthetase

[Reaction]
  propanoyl-CoA + H2O + oxaloacetate = (2S,3S)-2-hydroxybutane-1,2,3-tricarboxylate + CoA

[Reactions in KEGG]
  Citrate + CoA <=> Acetyl-CoA + H2O + Oxaloacetate (R00351)
  2-Methylcitrate + CoA <=> Propanoyl-CoA + Oxaloacetate + H2O (R00931)

[Substrates]
  propanoyl-CoA; H2O; oxaloacetate

[Products]
  (2S,3S)-2-hydroxybutane-1,2,3-tricarboxylate; CoA

[Pathways]
  Citrate cycle (TCA cycle) (map00020)
  Glyoxylate and dicarboxylate metabolism (map00630)
  Propanoate metabolism (map00640)
  Metabolic pathways (map01100)
  Biosynthesis of secondary metabolites (map01110)
  Microbial metabolism in diverse environments (map01120)

[Comment]
  The enzyme acts on acetyl-CoA, propanoyl-CoA, butanoyl-CoA and pentanoyl-CoA. The relative rate of condensation of acetyl-CoA and oxaloacetate is 140% of that of propanoyl-CoA and oxaloacetate, but the enzyme is distinct from EC 2.3.3.1, citrate (Si)-synthase. Oxaloacetate cannot be replaced by glyoxylate, pyruvate or 2-oxoglutarate.

[Orthologs]
  2-methylcitrate synthase (MCSA, K27797)
  2-methylcitrate synthase (prpC, K01659): E. coli prpC

[History]
  EC 2.3.3.5 created 1978 as EC 4.1.3.31, transferred 2002 to EC 2.3.3.5, modified 2015

[References]
  Uchiyama H and Tabuchi T. Properties of methylcitrate synthase from Candida lipolytica. Agric Biol Chem 40:1411-1418 (1976)
  Textor S et al. Propionate oxidation in Escherichia coli: evidence for operation of a methylcitrate cycle in bacteria. Arch Microbiol 168:428-36 (1997) PMID:9325432
  Horswill AR and Escalante-Semerena JC. Salmonella typhimurium LT2 catabolizes propionate via the 2-methylcitric acid cycle. J Bacteriol 181:5615-23 (1999) PMID:10482501
  Brock M et al. Oxidation of propionate to pyruvate in Escherichia coli. Involvement of methylcitrate dehydratase and aconitase. Eur J Biochem 269:6184-94 (2002) PMID:12473114
  Domin N et al. Methylcitrate cycle activation during adaptation of Fusarium solani and Fusarium  verticillioides to propionyl-CoA-generating carbon sources. Microbiology 155:3903-12 (2009) PMID:19661181
